SynGO synapse annotation of Slc6a3
GO-CAM causal activity model. Organism: Rattus norvegicus.
Rationale: The dopamine transporter is an integral membrane protein of the presynaptic membrane. Pre-embedding immunogold and immunoperoxidase labelling demonstrates DAT-immunoreactivity predominantly along the plasma membrane of axons and axon terminals (Fig. 5-7). The DAT antiserum is a polyclonal antiserum directed against a synthetic peptide (aa42-59; LTNSTLINPPQTPVEAQE). The specificity of the antibody was demonstrated in a previous study (See reference 1). No KO-control.. Experimental description: Twelve adult male Sprague-Dawley rats (250-400 gm) were anesthetized...

Annotated activities:
1. activity of Slc6a3 [PMID 8551328]
   occurs in: presynaptic membrane (part of dopaminergic synapse (part of midbrain)) [PMID 8551328]

Gene products: Slc6a3